JAK2 Variant Signaling: Genetic, Hematologic and Immune Implication in Chronic Myeloproliferative Neoplasms
JAK2 Variant Signaling: Genetic, Hematologic and Immune Implication in Chronic Myeloproliferative Neoplasms. Dania G. Torres, et al. Biomolecules. 2022 Feb;12(2):291. PMC8961666, F3

JAK/STAT signaling pathway. In the absence of cytokines, the JAK protein remains inactive in regions close to the intracellular domains of the receptor. When a cytokine binds to a receptor, JAK proteins and intracellular domains of the receptor are phosphorylated, activating and recruiting STAT proteins, which dimerize and translocate to the nucleus to initiate the transcription process of genes involved in cell proliferation. In addition to the activation of the JAK/STAT pathway, there is an interconnection with other intracellular signaling pathways, among the most prominent are the Ras/Raf/MAPK pathway and the PI3K pathway; the latter manifesting interconnection with JAK1 proteins, which indirectly activate the NFkB pathway, the transcriptional factors that activate the production of cytokines (among them CXCL12, IL-6, IL-8, IL-9, TNF-α and CCL3) and the growth factors identified in the inflammatory profile of individuals with chronic myeloproliferative neoplasms. JAK: Janus kinase protein; STAT: signal transducers and activators of transcription; MAPK: mitogen-activated protein kinase; PI3K: phosphoinositol kinase 3; JAK1: Janus kinase class 1 protein; NFkB: light chain nuclear factor B-cell kappa; CXCL12: chemokine 12 with CXC motif; IL-6: interleukin 6; IL-8: interleukin 8; IL-9: interleukin 9; TNF-α: tumor necrosis factor alpha; CCL3: chemokine ligand 3.

Text mining of the figure suggests these Mus musculus genes: ras, Jak1, Cxcl12, Ccl3
